Results of semi-quantitative RT-PCR of the aerobic glycerol metabolic pathway
Functional Characterization of Yersinia pestis Aerobic Glycerol Metabolism. Stephan P. Willias, et al. Microb Pathog. ;0:33-43. PMC4250381, F3

Results of semi-quantitative RT-PCR of the aerobic glycerol metabolic pathway. Y. pestis KIM5 were pre-grown with aeration in BCS medium supplemented with 0.2% K-gluconate at 26°C for 24 hours with two transfers. At OD600 = 0.3 (0 hours time point) additional carbon sources were added and temperature from 26°C to 37°C was changed in half of the samples. Approximately 1×108 bacteria were taken at 1 hour and 4 hours post-temperature shift from both 26°C and 37°C cultures grown in the presence of either 0.2% K-gluconate alone (K); both 0.2% K-gluconate and 0.2% glycerol (KY); or 0.2% K-gluconate, 0.2% glycerol, and 0.2% glucose (KYU). RT-PCR conditions consisted of 25 ng total RNA for 25 cycles of amplification. Expression values were derived from ImageJ software analyses and normalized to gyrB. Color scale reflects relative percentile changes in gene expression from the mean.

Text mining of the figure suggests these Homo sapiens genes: KY
